Relations of Homo sapiens SELENOK in Comparative Toxicogenomics Database, through Pathway Commons
This database curates links between chemicals and genes. Its gene-to-gene pairs are inferred by rule, often only because both genes are linked to the same chemical, so the cited papers may not show a direct effect.

SELENOK catalyses a step that precedes the step catalysed by IL1B [PMID 16962588].
SELENOK changes the state of ATP5PF [PMID 15949477, 16962588]; BCL2 [PMID 16962588, 17136320]; BID [PMID 16962588, 19464277, 23660334]; CASP3 [PMID 16962588, 19464277, 23660334, 26884717]; IL2 [PMID 16962588, 22429591]; MMP2 [PMID 11929863, 16962588, 17561096]; PARP1 [PMID 16962588, 24100277]; PRNP [PMID 16962588, 19697239]; PTK2 [PMID 16124896, 16962588, 17888894, 19464277, 22440610, 22710416 and 2 more]; TP53 [PMID 16962588, 17136320, 22886373].
SELENOK controls consumption of ethanol [PMID 16962588].
SELENOK controls production of reactive oxygen species [PMID 16962588].
SELENOK has its state changed by AQP7 [PMID 11972053, 32406909]; AQP9 [PMID 11972053, 19341753, 32406909]; AS3MT [PMID 28537708, 32406909]; CTSL [PMID 23968587, 32406909]; GSTO1 [PMID 16930657, 32406909]; PNP [PMID 12928150, 19248796, 32406909]; SLCO1B1 [PMID 16479312, 32406909].
SELENOK is affected by 17beta-estradiol [PMID 20106945, 22217510, 23019147]; 2-palmitoylglycerol [PMID 37199045]; Copper [PMID 20971185]; Delta(9)-tetrahydrocannabinol [PMID 32103029]; aflatoxin B1 [PMID 27153756]; arsenite(3-) [PMID 32406909]; bisphenol F [PMID 31601247]; bortezomib [PMID 20977926]; cisplatin [PMID 19561079]; cobalt dichloride [PMID 19320972]; copper(II) chloride [PMID 17211630]; copper(II) sulfate [PMID 19549813]; cyclosporin A [PMID 20106945, 21632981, 27989131]; dicrotophos [PMID 28302478]; disodium selenite [PMID 18175754, 28213321]; diuron [PMID 35967413]; doxorubicin [PMID 29803840]; fulvestrant [PMID 31601247]; nickel atom [PMID 23195993]; nickel sulfate [PMID 16780908]; norethisterone acetate [PMID 22217510]; sodium arsenite [PMID 34032870]; valproic acid [PMID 25979313].
SELENOK is in a complex with G3BP1.